Organism: Arabidopsis thaliana (Mouse-ear cress)

Member: Trehalose-phosphate phosphatase A, gene TPPA (At5g51460), UniProt O64896, EC 3.1.3.12
  alpha,alpha-trehalose 6-phosphate + H2O = alpha,alpha-trehalose + phosphate [RHEA:23420] PMID:9681009
  Cofactors: a divalent metal cation
  Function: Removes the phosphate from trehalose 6-phosphate to produce free trehalose. Trehalose accumulation in plant may improve abiotic stress tolerance.
Member: Trehalose-phosphate phosphatase B, gene TPPB (At1g78090), UniProt Q9C9S4, EC 3.1.3.12
  alpha,alpha-trehalose 6-phosphate + H2O = alpha,alpha-trehalose + phosphate [RHEA:23420] PMID:9681009
  Cofactors: a divalent metal cation
  Function: Removes the phosphate from trehalose 6-phosphate to produce free trehalose. Trehalose accumulation in plant may improve abiotic stress tolerance.
Member: Probable trehalose-phosphate phosphatase C, gene TPPC (At1g22210), UniProt F4I1A6, EC 3.1.3.12
  alpha,alpha-trehalose 6-phosphate + H2O = alpha,alpha-trehalose + phosphate [RHEA:23420]
  Cofactors: a divalent metal cation
Member: Probable trehalose-phosphate phosphatase D, gene TPPD (At1g35910), UniProt Q67XC9, EC 3.1.3.12
  alpha,alpha-trehalose 6-phosphate + H2O = alpha,alpha-trehalose + phosphate [RHEA:23420]
  Cofactors: a divalent metal cation
Member: Probable trehalose-phosphate phosphatase E, gene TPPE (At2g22190), UniProt Q67X99, EC 3.1.3.12
  alpha,alpha-trehalose 6-phosphate + H2O = alpha,alpha-trehalose + phosphate [RHEA:23420]
  Cofactors: a divalent metal cation
Member: Probable trehalose-phosphate phosphatase F, gene TPPF (At4g12430), UniProt Q9SU39, EC 3.1.3.12
  alpha,alpha-trehalose 6-phosphate + H2O = alpha,alpha-trehalose + phosphate [RHEA:23420]
  Cofactors: a divalent metal cation
  Function: Removes the phosphate from trehalose 6-phosphate to produce free trehalose. Trehalose accumulation in plant may improve abiotic stress tolerance (By similarity).
  Function: Participates in the regulation of trehalose metabolism.
Member: Probable trehalose-phosphate phosphatase G, gene TPPG (At4g22590), UniProt Q9SUW0, EC 3.1.3.12
  alpha,alpha-trehalose 6-phosphate + H2O = alpha,alpha-trehalose + phosphate [RHEA:23420]
  Cofactors: a divalent metal cation
Member: Probable trehalose-phosphate phosphatase H, gene TPPH (At4g39770), UniProt Q8GWG2, EC 3.1.3.12
  alpha,alpha-trehalose 6-phosphate + H2O = alpha,alpha-trehalose + phosphate [RHEA:23420]
  Cofactors: a divalent metal cation
  Function: Removes the phosphate from trehalose 6-phosphate to produce free trehalose. Trehalose accumulation in plant may improve abiotic stress tolerance (By similarity).
Member: Probable trehalose-phosphate phosphatase I, gene TPPI (At5g10100), UniProt F4KFG5, EC 3.1.3.12
  alpha,alpha-trehalose 6-phosphate + H2O = alpha,alpha-trehalose + phosphate [RHEA:23420]
  Cofactors: a divalent metal cation
Member: Probable trehalose-phosphate phosphatase J, gene TPPJ (At5g65140), UniProt Q5HZ05, EC 3.1.3.12
  alpha,alpha-trehalose 6-phosphate + H2O = alpha,alpha-trehalose + phosphate [RHEA:23420]
  Cofactors: a divalent metal cation
  Function: Removes the phosphate from trehalose 6-phosphate to produce free trehalose. Trehalose accumulation in plant may improve abiotic stress tolerance (By similarity).

Pathway: trehalose biosynthesis (glycan biosynthesis) in Arabidopsis thaliana (Mouse-ear cress).
